montanate (cpd24917) in ModelSEED biochemistry

formula C28H55O2, charge -1, mass 424.0; SMILES CCCCCCCCCCCCCCCCCCCCCCCCCCCC(=O)[O-]; InChIKey UTOPWMOLSKOLTQ-UHFFFAOYSA-M

Synonyms: montanic acid; octacosanoate; octacosanoic acid

MetaCyc CPD-7833

Formed in:
- H2O + NAD + octacosanal => NADH + 2 H+ + montanate (rxn19113, EC 1.2.1.5)
- H2O + NADP + octacosanal => NADPH + 2 H+ + montanate (rxn36522, EC 1.2.1.5)
- H2O + NADP + 5-octacosenal => NADPH + montanate (rxn36523, EC 1.2.1.5)
- H2O + NAD + 5-octacosenal => NADH + montanate (rxn36524, EC 1.2.1.5)
- H2O + NADP + 19-octacosenal => NADPH + montanate (rxn36525, EC 1.2.1.5)
- H2O + NAD + 19-octacosenal => NADH + montanate (rxn36526, EC 1.2.1.5)
- H2O + NADP + 2 H+ + 19,22-octacosadienal => NADPH + montanate (rxn36527, EC 1.2.1.5)
- H2O + NAD + 2 H+ + 19,22-octacosadienal => NADH + montanate (rxn36528, EC 1.2.1.5)
- H2O + NADP + 2 H+ + 16,19-octacosadienal => NADPH + montanate (rxn36529, EC 1.2.1.5)
- H2O + NAD + 2 H+ + 16,19-octacosadienal => NADH + montanate (rxn36530, EC 1.2.1.5)